One subsystem of Published model T_Maritima, a genome-scale metabolic model of Thermotoga maritima MSB8: 1 reaction.
The model file names no subsystems; reactions are grouped by the subsystem or pathway that their identifiers have in BiGG, VMH, KEGG or MetaCyc, so a group may be only a fragment of its pathway.

1. pyruvate carboxylase, EC 6.4.1.1
   ATP + Bicarbonate + Pyruvate → ADP + H+ + Oxaloacetate + Phosphate  (cytoplasm)

Subsystem: TCA cycle